MNXR164327: L-threonine--[L-threonyl-carrier protein] ligase

Reaction: a [DhbF non-ribosomal peptide synthase] (MNXM1089728) + L-threonine (MNXM142) + ATP (MNXM3) = diphosphate (MNXM11) + AMP (MNXM728294) + O-[S-(L-threonyl)pantetheine-4'-phosphoryl]-L-serine residue (MNXM743452)
Mass and charge balanced.
Compounds:
- a [DhbF non-ribosomal peptide synthase] (MNXM1089728; metacycM:DhbF), C14H25N3O8PS*2, charge -1, SMILES [*]N[C@@H](COP(=O)([O-])OCC(C)(C)[C@@H](O)C(=O)NCCC(=O)NCCS)C([*])=O
- L-threonine (MNXM142; chebi:57926), C4H9NO3, charge 0, SMILES C[C@@H](O)[C@H]([NH3+])C(=O)[O-]
- ATP (MNXM3; chebi:30616), C10H12N5O13P3, charge -4, SMILES NC1=NC=NC2=C1N=CN2[C@@H]1O[C@H](COP(=O)([O-])OP(=O)([O-])OP(=O)([O-])[O-])[C@@H](O)[C@H]1O
- diphosphate (MNXM11; chebi:33019), HO7P2, charge -3, SMILES [H]OP(=O)([O-])OP(=O)([O-])[O-]
- AMP (MNXM728294; chebi:456215), C10H12N5O7P, charge -2, SMILES NC1=NC=NC2=C1N=CN2[C@@H]1O[C@H](COP(=O)([O-])[O-])[C@@H](O)[C@H]1O
- O-[S-(L-threonyl)pantetheine-4'-phosphoryl]-L-serine residue (MNXM743452; chebi:144927), C18H33N4O10PS*2, charge 0, SMILES [*]N[C@@H](COP(=O)([O-])OCC(C)(C)[C@@H](O)C(=O)NCCC(=O)NCCSC(=O)[C@@H]([NH3+])[C@@H](C)O)C([*])=O
EC numbers: 6.2.1.70 (L-threonine--[L-threonyl-carrier protein] ligase)

The same reaction in each source database:
- MetaCyc RXN-19451: L-threonine + a [DhbF non-ribosomal peptide synthase] + ATP => an L-threonyl-[DhbF non-ribosomal peptide synthase] + AMP + diphosphate
